Nif3l1 (MGI:MGI:1929485)
Organism: Mus musculus
Type: Gene Ontology causal activity model

Other statements:
- Nif3l1 (located in cytoplasm) [PMID 11124544]
- Nif3l1 (located in mitochondrion) [PMID 18614015]